Drug: Levorphanol tartrate (USP)
KEGG drug D00841
Also called: Levorphanol tartrate dihydrate; Levo-dromoran (TN)

[Properties]
Formula: C17H23NO. C4H6O6. 2H2O
Exact mass: 443.2155
Mol weight: 443.49

[Efficacy]
Analgesic (narcotic)

[Targets]
OPRM1

[Pathways of the targets]
Neuroactive ligand-receptor interaction (hsa04080)

[Class]
Neuropsychiatric agent
DG01564  Opioid receptor agonist
DG01563  mu-Opioid receptor agonist
Analgesic
DG01984  Opioid analgesics

[Classification]
USP drug classification > Analgesics > Opioid Analgesics, Long-acting > Levorphanol
Drug groups > Neuropsychiatric agent > DG01564  Opioid receptor agonist > DG01563  mu-Opioid receptor agonist > DG01341  Levorphanol
Drug groups > Analgesic > DG01984  Opioid analgesics > DG01341  Levorphanol
Target-based classification of drugs > G Protein-coupled receptors > Rhodopsin family > Opioid > OPRM1

[Comment]
Chemical structure group: DG01341
Product (DG01341): D00841<US>

[Cross-references]
CAS: 5985-38-6
PubChem: 7847906
LigandBox: D00841
